Category: Monocyte-derived dendritic cells
Organism: Homo sapiens
Source: UniProt tissue, tissue

Members (8):
1. C1QBP, CCL22, CD302, CXCL14, ICOSLG, IL1RL2, IL36G, TLR8